# Endoglin (gene ENG, UniProt P37176, HMDBP14529)

Organism: Sus scrofa
Specific function: Vascular endothelium glycoprotein that plays an important role in the regulation of angiogenesis. Required for normal structure and integrity of adult vasculature. Regulates the migration of vascular endothelial cells (By similarity). Required for normal extraembryonic angiogenesis and for embryonic heart development (By similarity). May regulate endothelial cell shape changes in response to blood flow, which drive vascular remodeling and establishment of normal vascular morphology during angiogenesis (By similarity). May play a role in the binding of endothelial cells to integrins (By similarity). Acts as TGF-beta coreceptor and is involved in the TGF-beta/BMP signaling cascade that ultimately leads to the activation of SMAD transcription factors (PubMed:8294451). Required for GDF2/BMP9 signaling through SMAD1 in endothelial cells and modulates TGFB1 signaling through SMAD3 (By similarity).
Domains: Zona_pellucida (PF00100)

## Associated metabolites
TGF-beta

## Gene Ontology
Biological process: cell adhesion; angiogenesis; transforming growth factor beta receptor signaling pathway; cell migration; epithelial to mesenchymal transition; vasculogenesis; regulation of transforming growth factor beta receptor signaling pathway
Cellular component: integral to membrane; plasma membrane; extracellular space; cell surface
Molecular function: glycosaminoglycan binding; type I transforming growth factor beta receptor binding; type II transforming growth factor beta receptor binding; transforming growth factor beta-activated receptor activity

## References
PMID 8294451